Pathway: urea degradation
Organism: Azotobacter vinelandii (strain DJ / ATCC BAA-1303)

Class: Nitrogen metabolism

Sub-pathway: CO(2) and NH(3) from urea (urease route)
Step 1 of 1: Urease subunit gamma, gene ureA (Avin_09900), UniProt C1DNK6, EC 3.5.1.5
  urea + 2 H2O + H(+) = hydrogencarbonate + 2 NH4(+) [RHEA:20557]
  Location: Cytoplasm
  Evidence for the pathway: by sequence model
Step 1 of 1: Urease subunit beta, gene ureB (Avin_09890), UniProt C1DNK5, EC 3.5.1.5
  urea + 2 H2O + H(+) = hydrogencarbonate + 2 NH4(+) [RHEA:20557]
  Location: Cytoplasm
  Evidence for the pathway: by sequence model
